Relations of Homo sapiens OR4D11 in Comparative Toxicogenomics Database, through Pathway Commons

OR4D11 is affected by Resveratrol [PMID 23557933]; benzo[a]pyrene [PMID 27901495]; cadmium atom [PMID 35301059].